Organism: Homo sapiens
Source: CORUM
Purification: coimmunoprecipitation
Reference: PMID 15218037

Subunits (3):
- TSG101 (tumor susceptibility 101): Tumor susceptibility gene 101 protein
- VPS28 (VPS28 subunit of ESCRT-I): Vacuolar protein sorting-associated protein 28 homolog
- VPS37B (VPS37B subunit of ESCRT-I): Vacuolar protein sorting-associated protein 37B

Complex: TSG101-VPS37B-VPS28 complex
Functions: protein targeting; intracellular protein transport; protein transport
